Pentose phosphate pathway in Homo sapiens
Subsystem of Human-GEM, a genome-scale metabolic model of Homo sapiens. It holds 26 reactions and 25 genes.

1. D-ribose-5-phosphate aldose-ketose-isomerase (MAR04351), EC 5.3.1.6
   ribose-5-phosphate <=> ribulose-5-phosphate  (endoplasmic reticulum)
   Genes: RPIA
   Evidence: PMID 14690456, 14988808, 15234337, 2843500
   Rhea 14657; KEGG R01056; MetaNetX MNXR146354

2. D-Ribose 1,5-phosphomutase (MAR04354), EC 5.4.2.2, 5.4.2.7
   ribose-1-phosphate <=> ribose-5-phosphate  (cytosol)
   Genes: PGM2
   Evidence: PMID 14953458, 3023765, 5769188, 8050998
   KEGG R01057; MetaNetX MNXR144330

3. ATP:D-ribose-5-phosphate diphosphotransferase (MAR04052), EC 2.7.6.1
   ATP + ribose-5-phosphate => AMP + H+ + PRPP  (cytosol)
   Genes: PRPS2 or PRPS1 or PRPS1L1
   Evidence: PMID 11101685, 7572345
   KEGG R01049; MetaNetX MNXR146142

4. ATP:D-ribose 5-phosphotransferase (MAR04350), EC 2.7.1.15
   ADP + H+ + ribose-5-phosphate <=> ATP + ribose  (cytosol)
   Genes: RBKS
   Evidence: PMID 13295274, 17618002
   KEGG R01051; MetaNetX MNXR146237

5. aldose reductase (ribose) (MAR04841)
   H+ + NADH + ribose <=> NAD+ + ribitol  (cytosol)
   Genes: ALDH3B1 or ALDH3A1 or ALDH3B2 or ALDH1A3
   Evidence: PMID 15234337
   MetaNetX MNXR146806

6. D-ribose-5-phosphate aldose-ketose-isomerase (MAR04352), EC 5.3.1.6
   ribose-5-phosphate <=> ribulose-5-phosphate  (cytosol)
   Genes: RPIA
   Evidence: PMID 14690456, 14988808, 15234337, 2843500
   Rhea 14657; KEGG R01056; MetaNetX MNXR146354

7. D-Ribulose-5-phosphate 3-epimerase (MAR04477), EC 5.1.3.1
   D-xylulose-5-phosphate <=> ribulose-5-phosphate  (cytosol)
   Genes: RPE or RPEL1
   Evidence: PMID 15234337, 234468, 2843500
   Rhea 13677; KEGG R01529; MetaNetX MNXR104083

8. transketolase (D-xylulose-5-phosphate) (MAR04501), EC 2.2.1.1
   D-xylulose-5-phosphate + ribose-5-phosphate <=> D-glyceraldehyde 3-phosphate + sedoheptulose-7-phosphate  (cytosol)
   Genes: TKTL1 or TKTL2 or TKT
   Evidence: PMID 13385248, 2495942
   Rhea 10508; KEGG R01641; MetaNetX MNXR152016

9. deoxyribose-phosphate aldolase (MAR04398), EC 4.1.2.4
   2-deoxy-D-ribose-5-phosphate <=> acetaldehyde + D-glyceraldehyde 3-phosphate  (cytosol)
   Genes: DERA
   Evidence: PMID 4989681, 9226884
   KEGG R01066; MetaNetX MNXR153402

10. D-Fructose 6-phosphate:D-glyceraldehyde-3-phosphate glycolaldehyde transferase (MAR04404), EC 2.2.1.1
   D-xylulose-5-phosphate + erythrose-4-phosphate <=> fructose-6-phosphate + D-glyceraldehyde 3-phosphate  (cytosol)
   Genes: TKTL1 or TKTL2 or TKT
   Evidence: PMID 234468, 2495942, 2843500, 3089282, 5141430, 7115375, 7154948, 9924800
   KEGG R01067; MetaNetX MNXR124172

11. sedoheptulose-7-phosphate:D-glyceraldehyde-3-phosphate glyceronetransferase (MAR04565), EC 2.2.1.2
   D-glyceraldehyde 3-phosphate + sedoheptulose-7-phosphate <=> erythrose-4-phosphate + fructose-6-phosphate  (cytosol)
   Genes: TALDO1
   Evidence: PMID 8549825
   KEGG R08575; MetaNetX MNXR124173

12. ATP:Sedoheptulose 7-phosphate 1-phosphotransferase (MAR04567), EC 2.7.1.11
   ATP + sedoheptulose-7-phosphate => ADP + H+ + sedoheptulose-1,7-bisphosphate  (cytosol)
   Genes: PFKP or PFKL
   Evidence: PMID 4084320, 4272358
   Rhea 31443; KEGG R01843; MetaNetX MNXR145949

13. fructose-bisphosphatase (sedoheptulose-1,7-bisphosphate) (MAR20070), EC 3.1.3.11
   H2O + sedoheptulose-1,7-bisphosphate => Pi + sedoheptulose-7-phosphate  (cytosol)
   Evidence: PMID 6998788
   Rhea 17461; KEGG R01845; MetaNetX MNXR146377
   Note: https://doi.org/10.1007/BF02702726

14. ATP:sedoheptulose 7-phosphate (MAR09799), EC 2.7.1.14
   ATP + sedoheptulose <=> ADP + H+ + sedoheptulose-7-phosphate  (cytosol)
   Genes: SHPK
   Rhea 23844; KEGG R01844; MetaNetX MNXR147450

15. ATP:sedoheptulose 1-phosphotransferase (MAR09800), EC 2.7.1.3
   ATP + sedoheptulose <=> ADP + H+ + sedoheptulose-1-phosphate  (cytosol)
   KEGG R03819; MetaNetX MNXR148381

16. 2-deoxy-D-ribose 1-phosphate 1,5-phosphomutase (MAR04710), EC 5.4.2.7
   2-deoxy-D-ribose-1-phosphate <=> 2-deoxy-D-ribose-5-phosphate  (cytosol)
   Genes: PGM2
   Evidence: PMID 3023765
   KEGG R02749; MetaNetX MNXR146101

17. ATP:2-deoxy-D-ribose 5-phosphotransferase (MAR08074), EC 2.7.1.15
   ATP + deoxyribose => 2-deoxy-D-ribose-5-phosphate + ADP + H+  (cytosol)
   Genes: RBKS
   KEGG R02750

18. Glucose 6-Phosphate Dehydrogenase (MAR08971), EC 1.1.1.49
   glucose-6-phosphate + NADP+ => glucono-1,5-lactone-6-phosphate + H+ + NADPH  (cytosol)
   Genes: G6PD
   Evidence: PMID 13575411, 15774558, 16756494, 2753047, 4169027, 4382012
   Rhea 15841; KEGG R00835; MetaNetX MNXR192434
   Note: Harpers illustrated Biochemistry (2009) 28th edition pages 174-183, ISBN:9781282335806

19. 6-Phospho-D-glucono-1,5-lactone lactonohydrolase (MAR04625), EC 3.1.1.31
   glucono-1,5-lactone-6-phosphate + H2O => 6-phospho-D-gluconate + H+  (cytosol)
   Genes: PGLS
   Evidence: PMID 3858849, 3932573, 6852020, 971315
   Rhea 12556; KEGG R02035; MetaNetX MNXR188641

20. Phosphogluconate dehydrogenase (MAR04474), EC 1.1.1.44
   6-phospho-D-gluconate + NADP+ => CO2 + NADPH + ribulose-5-phosphate  (cytosol)
   Genes: PGD
   Evidence: PMID 12398160, 1504088, 15558954, 16756494, 2753047, 3943305, 6212636, 7194116, 7225115, 7623792, 4382012, 13575411
   Rhea 10117; KEGG R01528; MetaNetX MNXR100389
   Note: Harpers illustrated Biochemistry (2009) 28th edition pages 174-183, ISBN:9781282335806

21. ATP:D-gluconate 6-phosphotransferase (MAR04476), EC 2.3.1.57
   6-phospho-D-gluconate + ADP + H+ <=> ATP + D-gluconic acid  (cytosol)
   Genes: IDNK
   Evidence: PMID 10978316
   Rhea 19433; KEGG R01737; MetaNetX MNXR100390

22. L-Arabinitol 4-Dehydrogenase (MAR09992), EC 3.1.1.4
   NAD+ + D-Arabitol <=> H+ + L-xylulose + NADH  (cytosol)
   Evidence: PMID 16435225
   MetaNetX MNXR154181

23. D-glucose-6-phosphate:NADP+ 1-oxidoreductase (MAR04304), EC 1.1.1.49
   glucose-6-phosphate + NADP+ => glucono-1,5-lactone-6-phosphate + H+ + NADPH  (endoplasmic reticulum)
   Genes: G6PD
   Evidence: PMID 15774558, 16756494, 2753047, 4169027
   Rhea 15841; KEGG R00835; MetaNetX MNXR192434

24. 6-Phospho-D-glucono-1,5-lactone lactonohydrolase (MAR04623), EC 3.1.1.31
   glucono-1,5-lactone-6-phosphate + H2O => 6-phospho-D-gluconate + H+  (endoplasmic reticulum)
   Genes: H6PD
   Evidence: PMID 3858849, 3932573, 6852020, 971315
   Rhea 12556; KEGG R02035; MetaNetX MNXR188641

25. 6-phospho-D-gluconate:NADP+ 2-oxidoreductase (decarboxylating) (MAR04473), EC 1.1.1.44
   6-phospho-D-gluconate + NADP+ => CO2 + NADPH + ribulose-5-phosphate  (endoplasmic reticulum)
   Evidence: PMID 12398160, 1504088, 15558954, 16756494, 2753047, 3943305, 6212636, 7194116, 7225115, 7623792
   Rhea 10117; KEGG R01528; MetaNetX MNXR100389

26. D-glucose-6-phosphate:NAD+ 1-oxidoreductase (MAR08653), EC 3.1.1.31
   glucono-1,5-lactone-6-phosphate + H+ + NADH <=> glucose-6-phosphate + NAD+  (endoplasmic reticulum)
   Genes: H6PD
   Rhea 38215; KEGG R10520; MetaNetX MNXR153708